A biochemical reaction

[Equation]
Delphinidin 3-O-glucoside + UDP-glucose <=> Delphinidin 3,5-diglucoside + UDP

[Compounds]
- UDP (C00015, C9H14N2O12P2)
- UDP-glucose (C00029, C15H24N2O17P2)
- Delphinidin 3-O-glucoside (C12138, C21H21O12)
- Delphinidin 3,5-diglucoside (C16312, C27H31O17)

[Substrate-product pairs]
- UDP / UDP-glucose (RC00005)
- Delphinidin 3-O-glucoside / Delphinidin 3,5-diglucoside (RC00171)

[Pathways]
- Anthocyanin biosynthesis (map00942)
- Biosynthesis of secondary metabolites (map01110)

This reaction is UDP-alpha-D-glucose:delphinidin-3-O-beta-D-glucoside 5-O-glucosyltransferase.
KEGG reaction R07911

[Enzymes]
- anthocyanidin 3-O-glucoside 5-O-glucosyltransferase (EC 2.4.1.298)

[Orthologs]
- anthocyanidin 3-O-glucoside 5-O-glucosyltransferase (UGT75C1, K12338): Arabidopsis AT4G14090
